Pathway figure: Endothelial Motilin Receptor and Its Signal Transduction Pathway in Motilin-Induced Left Gastric Artery Relaxation in Dogs
Paper: Roles of Endothelial Motilin Receptor and Its Signal Transduction Pathway in Motilin-Induced Left Gastric Artery Relaxation in Dogs. HongYu Li, et al. Front Physiol. 2021;12:770430. PMC8581264, F11

Caption: Roles of endothelial MLNR and its signal transduction pathway on LGA SMC relaxation. Green arrows indicate the signaling pathways in EC and SMC during motilin- or acetylcholine-induced relaxation of the dog LGA. Red arrows with flat heads indicate the blocking effect of inhibitors on the signaling pathways. The drugs in red indicate an inhibitory effect on MLNR signaling pathways, and those in blue indicate no inhibitory effect. EC, endothelial cell; LGA, left gastric artery; MLNR, motolin receptor; and SMC, smooth muscle cell.
